Relations of Homo sapiens R3HCC1 in Comparative Toxicogenomics Database, through Pathway Commons
Pathway Commons computed the links between genes from records about chemicals. Many just mean that two genes share a chemical or a treatment in the cited papers.

R3HCC1 has its expression controlled by PPARA [PMID 19710929].
R3HCC1 is affected by benzo[a]pyrene [PMID 27901495]; doxorubicin [PMID 29803840]; methyl methanesulfonate [PMID 23649840]; pirinixic acid [PMID 19710929]; ribonucleotide; valproic acid [PMID 23179753, 25979313].